Curated chemical-gene interactions, Comparative Toxicogenomics Database
Organism: Homo sapiens

Interactions in context:
- ABCB1 protein results in increased transport of the compound (PMID 16190932)

Compound: 10,11-dihydro-10-hydroxycarbamazepine (MeSH C039775)
